Expression profiles of selected genes in the phenylpropanoid biosynthetic pathway in the incompatible (white triangles) and compatible (black circles) P
Biphasic Gene Expression Changes Elicited by Phakopsora pachyrhizi in Soybean Correlate with Fungal Penetration and Haustoria Formation. Katherine T. Schneider, et al. Plant Physiol. 2011 Sep;157(1):355-371. PMC3165884, F8

Expression profiles of selected genes in the phenylpropanoid biosynthetic pathway in the incompatible (white triangles) and compatible (black circles) P. pachyrhizi-soybean interactions. P. pachyrhizi infection leads to up-regulation of genes in the major flavonoid pathways, as highlighted by the accompanying differential expression profiles of selected genes whose encoded enzymes catalyze reactions in these secondary metabolite pathways.
